Variant: A4GALT P1+, Pk+, NOR+ allele
KEGG variant 53947v2, Homo sapiens
Type: 
Gene: A4GALT  lactosylceramide 4-alpha-galactosyltransferase

Variations:
polymorphism; OmimVar: 607922

Networks:
Blood group carbohydrate antigen biosynthesis (nt06035)

References:
Suchanowska A et al. A single point mutation in the gene encoding Gb3/CD77 synthase causes a rare inherited polyagglutination syndrome. J Biol Chem 287:38220-30 (2012) doi:10.1074/jbc.M112.408286
